Recon3D flux-consistent model: Transport, lysosomal (part 2 of 2)
Organism: Homo sapiens
105 reactions and 26 genes.

- Choline Phosphate [cytosol] <=> Choline Phosphate [lysosome]. Choline Phosphate Intracellular Transport, no gene assigned. unknown mechanism for transport - no strong evidence to indicate further lysosomal or golgi metabolism NJ
- CoA [cytosol] <=> CoA [lysosome]. Transport of Coenzyme A (Diffusion), Lysosomal, no gene assigned. PMID 6313022.
- Chondroitin Sulfate A (GalNac4S-Glca) Proteoglycan [extracellular space] => Chondroitin Sulfate A (GalNac4S-Glca) Proteoglycan [lysosome]. Chondroitin Sulfate A Transport, Extracellular to Lysosome, no gene assigned.
- Chondroitin Sulfate B / Dermatan Sulfate (Idoa2S-GalNac4S) Proteoglycan [extracellular space] => Chondroitin Sulfate B / Dermatan Sulfate (Idoa2S-GalNac4S) Proteoglycan [lysosome]. Chondroitin Sulfate B Transport, Extracellular to Lysosome, no gene assigned.
- Chondroitin Sulfate C (GalNac6S-Glca) Proteoglycan [extracellular space] => Chondroitin Sulfate C (GalNac6S-Glca) Proteoglycan [lysosome]. Chondroitin Sulfate C Transport, Extracellular to Lysosome, no gene assigned.
- Chondroitin Sulfate D (GlcNac6S-Glca2S) Proteoglycan [extracellular space] => Chondroitin Sulfate D (GlcNac6S-Glca2S) Proteoglycan [lysosome]. Chondroitin Sulfate D Transport, Extracellular to Lysosome, no gene assigned.
- Chondroitin Sulfate E (GalNac4,6Dis-Glca) Proteoglycan [extracellular space] => Chondroitin Sulfate E (GalNac4,6Dis-Glca) Proteoglycan [lysosome]. Chondroitin Sulfate E Transport, Extracellular to Lysosome, no gene assigned.
- Cytidine [lysosome] <=> Cytidine [cytosol]. Cytidine Faciliated Transport from Lysosome, encoded by SLC29A3. PMID 12838422, 15701636, 2925670.
- 7,8-Dihydrofolate [cytosol] <=> 7,8-Dihydrofolate [lysosome]. Dihydrofolate Reversible Lysosomal Transport, no gene assigned. PMID 11375437.
- Digalactosylceramide [cytosol] <=> Digalactosylceramide [lysosome]. Digalside Hs Intracellular Transport, no gene assigned. unknown mechanism for transport - however must get to other intracellular compartments (e.g. lysosome for degradation) NJ
- Dephospho Coenzyme A [lysosome] <=> Dephospho Coenzyme A [cytosol]. Transport of Dephospho Coenzyme A   via Diffusion, Lysosomal, no gene assigned. PMID 6313022.
- Formaldehyde [lysosome] <=> Formaldehyde [cytosol]. Formaldehyde Transport via Diffusion, Lysosomal, no gene assigned.
- L-Fucose [lysosome] => L-Fucose [cytosol]. L-Fucose Efflux from Lysosome, no gene assigned. PMID 1751541, 8993166.
- Galactosyl Glucosyl Ceramide [cytosol] <=> Galactosyl Glucosyl Ceramide [lysosome]. Transport of Galactosyl Glucosyl Ceramide, no gene assigned. unknown mechanism for transport - however must get to other intracellular compartments (e.g. lysosome for degradation) NJ
- D-Galactosyl-N-Acylsphingosine [cytosol] <=> D-Galactosyl-N-Acylsphingosine [lysosome]. Galactocerebroside Intracellular Transport, no gene assigned. unknown mechanism for transport - not known if it is energy dependent or not, recycling and IC transport is important to get it to other areas of the cell NJ
- D-Galactose [lysosome] => D-Galactose [cytosol]. Galactose Efflux from Lysosome, no gene assigned. PMID 1751541, 8993166.
- Globoside [cytosol] <=> Globoside [lysosome]. Globoside Intracellular Transport, no gene assigned. unknown mechanism for transport - not known if it is energy dependent or not, recycling and IC transport is important to get it to other areas of the cell (e.g. plasma membrane) NJ
- D-Glucose [lysosome] => D-Glucose [cytosol]. Glucose Efflux from Lysosome, no gene assigned. PMID 1751541, 8993166.
- H+ [cytosol] + D-Glucuronate [cytosol] <=> H+ [lysosome] + D-Glucuronate [lysosome]. Transport of Glucuronate  into Lysososme, encoded by SLC17A5. PMID 10581036, 2768261, 2768266. H symport into lysososome. See PMID: 2768261 and PMID: 10581036 ( for human evidence). Sialic acid storage disorders (due to transporter mutations) require import and export e.g. PMID: 2768266 NJ renamed from GLCURlt to GLCURtly - NCD
- L-Glutamate [lysosome] => L-Glutamate [cytosol]. Glutamate Transport, Lysosomal, no gene assigned.
- Guanosine [lysosome] <=> Guanosine [cytosol]. Guanosine Faciliated Transport from Lysosome, encoded by SLC29A3. PMID 12838422, 15701636, 2925670.
- Hydrogen Peroxide [cytosol] <=> Hydrogen Peroxide [lysosome]. Hydrogen Peroxide Lysosomal Transport via Diffusion, no gene assigned. PMID 2989289.
- H2O [cytosol] <=> H2O [lysosome]. H2O Transport, Lysosomal, no gene assigned.
- Hyaluronan [extracellular space] => Hyaluronan [lysosome]. Hyaluronan Transport, Extracellular to Lysosome, no gene assigned.
- Heparan Sulfate Proteoglycan [extracellular space] => Heparan Sulfate Proteoglycan [lysosome]. Heparan Sulfate Transport, Extracellular to Lysosome, no gene assigned.
- H+ [cytosol] + L-Iduronate [cytosol] <=> H+ [lysosome] + L-Iduronate [lysosome]. Transport of Iduronate, Lysososmal, encoded by SLC17A5. PMID 10581036, 2768261, 9852127, 2768266. H symport into lysososome. See PMID: 2768261 and PMID: 10581036 (for human evidence). Sialic acid storage disorders (due to transporter mutations) require import and export e.g. PMID: 2768266 NJ renamed from GLCURlt to GLCURtly - NCD added IdoA reaction - NCD
- Keratan Sulfate Ii (Core 2-Linked) [extracellular space] => Keratan Sulfate Ii (Core 2-Linked) [lysosome]. Keratan Sulfate Ii (Core 2) Transport, Extracellular to Lysosome, no gene assigned.
- Keratan Sulfate Ii (Core 4-Linked) [extracellular space] => Keratan Sulfate Ii (Core 4-Linked) [lysosome]. Keratan Sulfate Ii (Core 4) Transport, Extracellular to Lysosome, no gene assigned.
- Keratan Sulfate I [extracellular space] => Keratan Sulfate I [lysosome]. Keratan Sulfate I Transport, Extracellular to Lysosome, no gene assigned.
- D-Mannose [lysosome] => D-Mannose [cytosol]. Mannose Efflux from Lysosome, no gene assigned. PMID 1751541, 8993166.
- Methanol [cytosol] <=> Methanol [lysosome]. Methanol Transporter, Lysosomal, no gene assigned. diffusion NCD
- N-Acetyl-Beta-D-Glucosaminyl-1,2-Alpha-D-Mannosyl-1,3-(N-Acetyl-Beta-D-Glucosaminyl-1,2-Alpha-D-Mannosyl-1,6)-(N-Acetyl-Beta-D-Glucosaminyl-1,4)-Beta-D-Mannosyl-1,4-N-Acetyl-Beta-D-Glucosaminyl-R [extracellular space] => N-Acetyl-Beta-D-Glucosaminyl-1,2-Alpha-D-Mannosyl-1,3-(N-Acetyl-Beta-D-Glucosaminyl-1,2-Alpha-D-Mannosyl-1,6)-(N-Acetyl-Beta-D-Glucosaminyl-1,4)-Beta-D-Mannosyl-1,4-N-Acetyl-Beta-D-Glucosaminyl-R [lysosome]. N2M2Nmasn Transport, Extracellular to Lysosome, no gene assigned.
- R Total [cytosol] <=> R Total [lysosome]. Fatty Acid Intracellular Transport, no gene assigned. unknown mechanism for transport - carnitine transporters not found, unknown mechanism intracellularly, however there must be a mechanism for FA transport NJ
- Pa6 [extracellular space] => Pa6 [lysosome]. Transport of Pa6, Lysosomal, no gene assigned.
- De-Fuc Form Of Pa6 [extracellular space] => De-Fuc Form Of Pa6 [lysosome]. Transport of De-Fuc Form of Pa6, Lysosomal, no gene assigned.
- Sulfatide Galactocerebroside [cytosol] <=> Sulfatide Galactocerebroside [lysosome]. Transport of Sulfatide Galactocerebroside, no gene assigned. unknown mechanism for transport - however must get to other intracellular compartments (e.g. lysosome for degradation) NJ
- Sulfate [lysosome] <=> Sulfate [cytosol]. Sulfate Transport, Lysosomal, no gene assigned. PMID 10535998, 15607730.
- Sphingosine [cytosol] <=> Sphingosine [lysosome]. Sphingosine Intracellular Transport, no gene assigned. unknown mechanism, however sphingosine manages to get in different compartments of cells. NOT presumed to be flip-flop. NJ
- Sphingomyelin [cytosol] <=> Sphingomyelin [lysosome]. Sphingomyelin Intracellular Transport, no gene assigned. PMID 15907394. unknown mechanism for transport - however must get to other intracellular compartments (e.g. lysosome for degradation) NJ
- Sphingomyelin [lysosome] => Sphingomyelin [endoplasmic reticulum]. HMR 5249, no gene assigned.
- 5,6,7,8-Tetrahydrofolate [cytosol] <=> 5,6,7,8-Tetrahydrofolate [lysosome]. 5, 6, 7, 8-Tetrahydrofolate Transport, Diffusion, Lysosomal, no gene assigned. PMID 11375437.
- Thymidine [lysosome] <=> Thymidine [cytosol]. Thymidine Faciliated Transport from Lysosome, encoded by SLC29A3. PMID 12838422, 15701636, 2925670.
- Uridine-5'-Diphosphate-N-Acetyl-D-Galactosamine [cytosol] <=> Uridine-5'-Diphosphate-N-Acetyl-D-Galactosamine [lysosome]. UDPacgal Intracellular Transport, no gene assigned. unknown mechanism for transport - there are UDPACGAL-translocators for ER and Golgi, however no info on lysosomal - poor support for this NJ
- Uridine Diphosphate [cytosol] <=> Uridine Diphosphate [lysosome]. UDP Intracellular Transport, no gene assigned. unknown mechanism for transport - not known if it is energy dependent or not, recycling and IC transport is important to get it to other areas of the cell (e.g. plasma membrane) - translocators have been found for ER and Golgi - none found for lysosome yet so non-mechanistic transporter added - in future this will need to be revised _when_ a translocator is found NJ
- Uridine [lysosome] <=> Uridine [cytosol]. Uridine Faciliated Transport from Lysosome, encoded by SLC29A3. PMID 12838422, 15701636, 2925670.
- Aldehydo-D-Xylose [lysosome] => Aldehydo-D-Xylose [cytosol]. Xylose Efflux from Lysosome, no gene assigned. PMID 1751541, 8993166.
- Arachidonate [lysosome] <=> Arachidonate [cytosol]. Transport Reaction, no gene assigned. PMID 11023036, 12739169, 12856180, 12883891, 1554704, 18021224, 4553030, 793184, 8725559, 8781017.
- Hexadecanoate (N-C16:0) [lysosome] <=> Hexadecanoate (N-C16:0) [cytosol]. Transport Reaction, no gene assigned. PMID 11023036, 12739169, 12856180, 12883891, 1554704, 18021224, 4553030, 793184, 8725559, 8781017.
- Stearidonic Acid C18:4, N-3 [lysosome] <=> Stearidonic Acid C18:4, N-3 [cytosol]. Solute Carrier Family 27 (Fatty Acid Transporter), Member 5 Tcdb:4.C.1.1.5 Tcdb:4.C.1.1.8, encoded by SLC27A5. PMID 11023036, 12739169, 12856180, 12883891, 1554704, 18021224, 4553030, 793184, 8725559, 8781017.
- Linoleate [lysosome] => Linoleate [endoplasmic reticulum]. Vesicular Transport, no gene assigned. PMID 11023036, 12739169, 12856180, 12883891, 1554704, 18021224, 4553030, 793184, 8725559, 8781017.
- Linoleate [lysosome] <=> Linoleate [cytosol]. Vesicular Transport, no gene assigned. PMID 11023036, 12739169, 12856180, 12883891, 1554704, 18021224, 4553030, 793184, 8725559, 8781017.
- Cholesterol [lysosome] => Cholesterol [cytosol]. Vesicular Transport, no gene assigned. PMID 10772724, 12856181.
- Orthophosphate [lysosome] => Orthophosphate [cytosol]. Facilitated Diffusion, no gene assigned. PMID 8691743.
- Gamma-Linolenate [cytosol] => Gamma-Linolenate [lysosome]. Vesicular Transport, no gene assigned. PMID 11023036, 12739169, 12856180, 12883891, 1554704, 18021224, 4553030, 793184, 8725559, 8781017.
- Gamma-Linolenate [lysosome] => Gamma-Linolenate [endoplasmic reticulum]. Vesicular Transport, no gene assigned. PMID 11023036, 12739169, 12856180, 12883891, 1554704, 18021224, 4553030, 793184, 8725559, 8781017.
- Octadecenoate (N-C18:1) [lysosome] => Octadecenoate (N-C18:1) [endoplasmic reticulum]. Vesicular Transport, no gene assigned. PMID 11023036, 12739169, 12856180, 12883891, 1554704, 18021224, 4553030, 793184, 8725559, 8781017.
- Octadecenoate (N-C18:1) [lysosome] <=> Octadecenoate (N-C18:1) [cytosol]. Vesicular Transport, no gene assigned. PMID 11023036, 12739169, 12856180, 12883891, 1554704, 18021224, 4553030, 793184, 8725559, 8781017.
- Hexadecenoate (N-C16:1) [cytosol] => Hexadecenoate (N-C16:1) [lysosome]. Vesicular Transport, no gene assigned. PMID 11023036, 12739169, 12856180, 12883891, 1554704, 18021224, 4553030, 793184, 8725559, 8781017.
- Alpha-Linolenate [cytosol] => Alpha-Linolenate [lysosome]. Vesicular Transport, no gene assigned. PMID 11023036, 12739169, 12856180, 12883891, 1554704, 18021224, 4553030, 793184, 8725559, 8781017.
- Alpha-Linolenate [lysosome] => Alpha-Linolenate [endoplasmic reticulum]. Vesicular Transport, no gene assigned. PMID 11023036, 12739169, 12856180, 12883891, 1554704, 18021224, 4553030, 793184, 8725559, 8781017.
- Dihomo-Gamma-Linolenate [cytosol] => Dihomo-Gamma-Linolenate [lysosome]. Vesicular Transport, no gene assigned. PMID 11023036, 12739169, 12856180, 12883891, 1554704, 18021224, 4553030, 793184, 8725559, 8781017.
- Dihomo-Gamma-Linolenate [lysosome] => Dihomo-Gamma-Linolenate [endoplasmic reticulum]. Vesicular Transport, no gene assigned. PMID 11023036, 12739169, 12856180, 12883891, 1554704, 18021224, 4553030, 793184, 8725559, 8781017.
- 1-Gamma-Linolenoyl-Cholesterol, Cholesterol-Ester (18:3, Delta 6, 9, 12) [cytosol] <=> 1-Gamma-Linolenoyl-Cholesterol, Cholesterol-Ester (18:3, Delta 6, 9, 12) [lysosome]. Intracellular Transport of 1-Gamma-Linolenoyl-Cholesterol, Cholesterol-Ester (18:3, Delta 6, 9, 12), no gene assigned. No evidence found for such reaction, added for resolving deadend
- 1-Linoleoyl-Cholesterol, Cholesterol-Ester (18:2, Delta 9, 12) [cytosol] <=> 1-Linoleoyl-Cholesterol, Cholesterol-Ester (18:2, Delta 9, 12) [lysosome]. Intracellular Transport of 1-Linoleoyl-Cholesterol, Cholesterol-Ester (18:2, Delta 9, 12), no gene assigned. No evidence found for such reaction, added for resolving deadend
- 1-Timnodnoyl-Cholesterol, Cholesterol-Ester (20:5, Delta 5,8,11,14,17) [cytosol] <=> 1-Timnodnoyl-Cholesterol, Cholesterol-Ester (20:5, Delta 5,8,11,14,17) [lysosome]. Intracellular Transport of 1-Timnodnoyl-Cholesterol, Cholesterol-Ester (20:5, Delta 5, 8, 11, 14, 17), no gene assigned. No evidence found for such reaction, added for resolving deadend
- Timnodonic Acid C20:5, N-3 [lysosome] <=> Timnodonic Acid C20:5, N-3 [cytosol]. Intracellular Transport of Timnodonic Acid, no gene assigned. No evidence found for such reaction, added for resolving deadend
- Cholesteryl Docosahexanoate, Cholesterol-Ester (22:6, Delta 4,7,10,13,16,19) [cytosol] <=> Cholesteryl Docosahexanoate, Cholesterol-Ester (22:6, Delta 4,7,10,13,16,19) [lysosome]. Intracellular Transport of Cholesteryl Docosahexanoate, Cholesterol-Ester (22:6, Delta 4, 7, 10, 13, 16, 19), no gene assigned. No evidence found for such reaction, added for resolving deadend
- Cervonic Acid, C22:6 N-3 [lysosome] <=> Cervonic Acid, C22:6 N-3 [cytosol]. Intracellular Transport of Cervonic Acid, C22:6 N-3, no gene assigned. No evidence found for such reaction, added for resolving deadend
- H+ [extracellular space] + Nitrite [extracellular space] <=> H+ [cytosol] + Nitrite [cytosol]. Nitrite Dioxide Transport, Assumed Diffusion, no gene assigned.
- Trihexosyl Ceramide [cytosol] => Trihexosyl Ceramide [lysosome]. Trihexosyl Ceramide Transport, Lysosomal, no gene assigned.
- Gd1B [cytosol] <=> Gd1B [lysosome]. Transport of Gd1B, no gene assigned.
- Gd3 [lysosome] => Gd3 [cytosol]. Transport of Gd3, Lysosomal, no gene assigned.
- D-Glucosyl-N-Acylsphingosine [cytosol] <=> D-Glucosyl-N-Acylsphingosine [lysosome]. HMR 0769, no gene assigned.
- Ganglioside Gm1 [cytosol] <=> Ganglioside Gm1 [lysosome]. HMR 0831, no gene assigned.
- Psychosine [cytosol] <=> Psychosine [lysosome]. HMR 0913, no gene assigned.
- 4-Hydroxyestradiol [cytosol] <=> 4-Hydroxyestradiol [lysosome]. HMR 2087, no gene assigned.
- 17Beta-Estradiol-3,4-Semiquinone [cytosol] <=> 17Beta-Estradiol-3,4-Semiquinone [lysosome]. HMR 2090, no gene assigned.
- Cholesterol Ester [lysosome] => Cholesterol Ester [endoplasmic reticulum]. HMR 3597, no gene assigned.
- Protein-Linked Serine Residue (Glycosaminoglycan Attachment Site) [cytosol] <=> Protein-Linked Serine Residue (Glycosaminoglycan Attachment Site) [lysosome]. HMR 7199, no gene assigned.
- Protein-Linked Serine Residue (Glycosaminoglycan Attachment Site) [lysosome] <=> Protein-Linked Serine Residue (Glycosaminoglycan Attachment Site) [endoplasmic reticulum]. HMR 7198, no gene assigned.
- AMP [cytosol] <=> AMP [lysosome]. HMR 7711, no gene assigned.
- Uridine-5'-Monophosphate [cytosol] <=> Uridine-5'-Monophosphate [lysosome]. HMR 7715, no gene assigned.
- Cytidine 5'-Monophosphate [cytosol] <=> Cytidine 5'-Monophosphate [lysosome]. HMR 7720, no gene assigned.
- Deoxythymidine-5'-Phosphate [cytosol] <=> Deoxythymidine-5'-Phosphate [lysosome]. HMR 7724, no gene assigned.
- Guanosine-5'-Monophosphate [cytosol] <=> Guanosine-5'-Monophosphate [lysosome]. HMR 7727, no gene assigned.
- Maltose [cytosol] <=> Maltose [lysosome]. HMR 8588, no gene assigned.
- Maltotriose [cytosol] <=> Maltotriose [lysosome]. HMR 8590, no gene assigned.